# LldR regulon

Organism: Desulfomicrobium baculatum DSM 4028
Source: RegPrecise 3
Regulator type: Transcription factor
Regulation mode: repressor
Size: 4 genes in 3 operons
Method: comparative genomics reconstruction; positions are relative to the first gene's start codon

Regulated operons:
- lldR-lldD. Site: TATTGGTAGGACCAATT at -32 (score 6.1). Genes: lldR (Dbac_1975): Lactate-responsive regulator LldR, GntR family; lldD (Dbac_1976): L-lactate dehydrogenase, FMN-dependent.
- lldX. Site: GATTGGTCCTACCAATT at -70 (score 6.1). Genes: lldX (Dbac_0552): predicted lactate permease, DUF81 family.
- glcB. Site: TATTGGTAGGACCAATT at -42 (score 6.1). Genes: glcB (Dbac_2068): Malate synthase G (EC 2.3.3.9).

Biological process: Lactate utilization
Effector: L-lactate
Regulator family: GntR/Others
Regulator locus tag: Dbac_1975
Regulog: LldR - Desulfovibrionales
